MNXR201996: sterol 27-beta-glucosyltransferase

Reaction: UDP (MNXM1102128) + a sterol 27-beta-D-glucoside (MNXM1378059) + H(+) (MNXM1) = UDP-alpha-D-glucose (MNXM1364019) + a 27-hydroxysterol (MNXM1378058)
Mass and charge balanced.
EC numbers: 2.4.1.385 (sterol 27-beta-glucosyltransferase)

The same reaction in each source database:
- MetaCyc RXN-22458: UDP-alpha-D-glucose + a 27-hydroxy steroid => a sterol 27-beta-D-glucoside + UDP + H+
- Rhea 73843: a 27-hydroxysterol + UDP-alpha-D-glucose = a sterol 27-beta-D-glucoside + UDP + H(+)
